Kinetic measurements of one enzymatic reaction
Escherichia coli: L-rhamnose isomerase (EC 5.3.1.14). Source: L-lyxose metabolism employs the L-rhamnose pathway in mutant cells of Escherichia coli adapted to grow on L-lyxose (PMID 1650346).
  reverse direction; rate law Michaelis-Menten; pH 7.3, 37 °C; concentration(L-Lyxose) 0 to 0.01 M, Km(L-Lyxose) 0.005 M, Vmax 0.0001 katal g^-1

Reaction: L-Xylulose <-> L-Lyxose (SABIO-RK)